Reaction: (6Z,9Z,12Z,15Z)-octadecatetraenoyl-containing glycerolipid + 2 FERROCYTOCHROME-B5 + O2 = a (9Z,12Z,15Z)-octadeca-9,12,15-trien-6-ynoyl-containing glycerolipid + 2 FERRICYTOCHROME-B5 + 2 H2O
Not balanced or not checked.

The same reaction in each source database:
- ModelSEED: O2 + 2 H+ + 2 FERROCYTOCHROME-B5 + CPD-17278 = 2 H2O + 2 FERRICYTOCHROME-B5 + CPD-17279

Names: acyl-lipid Delta(6)-acetylenase
EC numbers: 1.14.19.38 (acyl-lipid Delta(6)-acetylenase)
Source identifiers: ModelSEED rxn42627
MetaNetX MNXR184718
